undecanoyl-CoA (cpd40886) in ModelSEED biochemistry

formula C32H52N7O17P3S, charge -4; SMILES CCCCCCCCCCC(=O)SCCNC(=O)CCNC(=O)[C@H](O)C(C)(C)COP(=O)([O-])OP(=O)([O-])OC[C@H]1O[C@@H](n2cnc3c(N)ncnc32)[C@H](O)[C@@H]1OP(=O)([O-])[O-]; InChIKey IZWCGXGZGYKDHR-GRBGHKMPSA-J

Synonyms: 3'-phosphonatoadenosine 5'-{3-[(3R)-3-hydroxy-2,2-dimethyl-4-oxo-4-{[3-({2-[(undecanoyl)sulfanyl]ethyl}amino)-3-oxopropyl]amino}butyl] diphosphate}; undecanoyl-coenzyme A(4-)

ChEBI 77547

Formed in:
- FADH2 + (3E)-undec-2-enoyl-CoA => FAD + undecanoyl-CoA (rxn51263)
- ATP + CoA + undecanoate <=> PPi + AMP + undecanoyl-CoA (rxn51851)
Consumed in:
- H+ + undecanoyl-CoA + oxidized [electron-transfer flavoprotein] <=> Reduced electron-transferring flavoprotein + (3E)-undec-2-enoyl-CoA (rxn52573)